L-proline biosynthesis in Syntrophotalea carbinolica (strain DSM 2380 / NBRC 103641 / GraBd1) (Pelobacter carbinolicus)

Class: Amino-acid biosynthesis

Sub-pathway: L-glutamate 5-semialdehyde from L-glutamate
Step 1 of 2: Glutamate 5-kinase, gene proB (Pcar_2580), UniProt Q3A1D9, EC 2.7.2.11
  L-glutamate + ATP = L-glutamyl 5-phosphate + ADP [RHEA:14877]
  Location: Cytoplasm
  Evidence for the pathway: by sequence model
Step 2 of 2: Gamma-glutamyl phosphate reductase, gene proA (Pcar_2579), UniProt Q3A1E0, EC 1.2.1.41
  L-glutamate 5-semialdehyde + phosphate + NADP(+) = L-glutamyl 5-phosphate + NADPH + H(+) [RHEA:19541]
  Location: Cytoplasm
  Function: Catalyzes the NADPH-dependent reduction of L-glutamate 5-phosphate into L-glutamate 5-semialdehyde and phosphate. The product spontaneously undergoes cyclization to form 1-pyrroline-5-carboxylate.
  Evidence for the pathway: by sequence model
